Organism: Homo sapiens

Complexes listed under this subunit:
1. [this subunit], RMI1 [PDB; PDB:4cgy, PDB:4cht]

Subunit: TOP3A